G2E3
Organism: Homo sapiens
Identifier: Q7L622
Protein name: G2/M phase-specific E3 ubiquitin-protein ligase

Regulation collected from pathway and interaction resources:
1. BIRC6+RPS27A complex activates G2E3 [SIGNOR; PMID 34199813]
2. BIRC6+UBA52 complex activates G2E3 [SIGNOR; PMID 34199813]
3. BIRC6+UBB complex activates G2E3 [SIGNOR; PMID 34199813]
4. BIRC6+UBC complex activates G2E3 [SIGNOR; PMID 34199813]
5. RPS27A+UBE2A complex activates G2E3 [SIGNOR; PMID 34199813]
6. RPS27A+UBE2B complex activates G2E3 [SIGNOR; PMID 34199813]
7. RPS27A+UBE2C complex activates G2E3 [SIGNOR; PMID 34199813]
8. RPS27A+UBE2D1 complex activates G2E3 [SIGNOR; PMID 34199813]
9. RPS27A+UBE2D2 complex activates G2E3 [SIGNOR; PMID 34199813]
10. RPS27A+UBE2D3 complex activates G2E3 [SIGNOR; PMID 34199813]
11. RPS27A+UBE2D4 complex activates G2E3 [SIGNOR; PMID 34199813]
12. RPS27A+UBE2E1 complex activates G2E3 [SIGNOR; PMID 34199813]
13. RPS27A+UBE2E2 complex activates G2E3 [SIGNOR; PMID 34199813]
14. RPS27A+UBE2E3 complex activates G2E3 [SIGNOR; PMID 34199813]
15. RPS27A+UBE2G1 complex activates G2E3 [SIGNOR; PMID 34199813]
16. RPS27A+UBE2G2 complex activates G2E3 [SIGNOR; PMID 34199813]
17. RPS27A+UBE2H complex activates G2E3 [SIGNOR; PMID 34199813]
18. RPS27A+UBE2I complex activates G2E3 [SIGNOR; PMID 34199813]
19. RPS27A+UBE2J1 complex activates G2E3 [SIGNOR; PMID 34199813]
20. RPS27A+UBE2J2 complex activates G2E3 [SIGNOR; PMID 34199813]
21. RPS27A+UBE2K complex activates G2E3 [SIGNOR; PMID 34199813]
22. RPS27A+UBE2L3 complex activates G2E3 [SIGNOR; PMID 34199813]
23. RPS27A+UBE2L5 complex activates G2E3 [SIGNOR; PMID 34199813]
24. RPS27A+UBE2L6 complex activates G2E3 [SIGNOR; PMID 34199813]
25. RPS27A+UBE2M complex activates G2E3 [SIGNOR; PMID 34199813]
26. RPS27A+UBE2N complex activates G2E3 [SIGNOR; PMID 34199813]
27. RPS27A+UBE2NL complex activates G2E3 [SIGNOR; PMID 34199813]
28. RPS27A+UBE2Q1 complex activates G2E3 [SIGNOR; PMID 34199813]
29. RPS27A+UBE2Q2 complex activates G2E3 [SIGNOR; PMID 34199813]
30. RPS27A+UBE2R2 complex activates G2E3 [SIGNOR; PMID 34199813]
31. RPS27A+UBE2S complex activates G2E3 [SIGNOR; PMID 34199813]
32. RPS27A+UBE2T complex activates G2E3 [SIGNOR; PMID 34199813]
33. RPS27A+UBE2U complex activates G2E3 [SIGNOR; PMID 34199813]
34. RPS27A+UBE2V1 complex activates G2E3 [SIGNOR; PMID 34199813]
35. RPS27A+UBE2V2 complex activates G2E3 [SIGNOR; PMID 34199813]
36. RPS27A+UBE2W complex activates G2E3 [SIGNOR; PMID 34199813]
37. RPS27A+UBE2Z complex activates G2E3 [SIGNOR; PMID 34199813]
38. UBA52+UBE2A complex activates G2E3 [SIGNOR; PMID 34199813]
39. UBA52+UBE2B complex activates G2E3 [SIGNOR; PMID 34199813]
40. UBA52+UBE2C complex activates G2E3 [SIGNOR; PMID 34199813]
41. UBA52+UBE2D1 complex activates G2E3 [SIGNOR; PMID 34199813]
42. UBA52+UBE2D2 complex activates G2E3 [SIGNOR; PMID 34199813]
43. UBA52+UBE2D3 complex activates G2E3 [SIGNOR; PMID 34199813]
44. UBA52+UBE2D4 complex activates G2E3 [SIGNOR; PMID 34199813]
45. UBA52+UBE2E1 complex activates G2E3 [SIGNOR; PMID 34199813]
46. UBA52+UBE2E2 complex activates G2E3 [SIGNOR; PMID 34199813]
47. UBA52+UBE2E3 complex activates G2E3 [SIGNOR; PMID 34199813]
48. UBA52+UBE2G1 complex activates G2E3 [SIGNOR; PMID 34199813]
49. UBA52+UBE2G2 complex activates G2E3 [SIGNOR; PMID 34199813]
50. UBA52+UBE2H complex activates G2E3 [SIGNOR; PMID 34199813]
51. UBA52+UBE2I complex activates G2E3 [SIGNOR; PMID 34199813]
52. UBA52+UBE2J1 complex activates G2E3 [SIGNOR; PMID 34199813]
53. UBA52+UBE2J2 complex activates G2E3 [SIGNOR; PMID 34199813]
54. UBA52+UBE2K complex activates G2E3 [SIGNOR; PMID 34199813]
55. UBA52+UBE2L3 complex activates G2E3 [SIGNOR; PMID 34199813]
56. UBA52+UBE2L5 complex activates G2E3 [SIGNOR; PMID 34199813]
57. UBA52+UBE2L6 complex activates G2E3 [SIGNOR; PMID 34199813]
58. UBA52+UBE2M complex activates G2E3 [SIGNOR; PMID 34199813]
59. UBA52+UBE2N complex activates G2E3 [SIGNOR; PMID 34199813]
60. UBA52+UBE2NL complex activates G2E3 [SIGNOR; PMID 34199813]
61. UBA52+UBE2Q1 complex activates G2E3 [SIGNOR; PMID 34199813]
62. UBA52+UBE2Q2 complex activates G2E3 [SIGNOR; PMID 34199813]
63. UBA52+UBE2R2 complex activates G2E3 [SIGNOR; PMID 34199813]
64. UBA52+UBE2S complex activates G2E3 [SIGNOR; PMID 34199813]
65. UBA52+UBE2T complex activates G2E3 [SIGNOR; PMID 34199813]
66. UBA52+UBE2U complex activates G2E3 [SIGNOR; PMID 34199813]
67. UBA52+UBE2V1 complex activates G2E3 [SIGNOR; PMID 34199813]
68. UBA52+UBE2V2 complex activates G2E3 [SIGNOR; PMID 34199813]
69. UBA52+UBE2W complex activates G2E3 [SIGNOR; PMID 34199813]
70. UBA52+UBE2Z complex activates G2E3 [SIGNOR; PMID 34199813]
71. UBB+UBE2A complex activates G2E3 [SIGNOR; PMID 34199813]
72. UBB+UBE2B complex activates G2E3 [SIGNOR; PMID 34199813]
73. UBB+UBE2C complex activates G2E3 [SIGNOR; PMID 34199813]
74. UBB+UBE2D1 complex activates G2E3 [SIGNOR; PMID 34199813]
75. UBB+UBE2D2 complex activates G2E3 [SIGNOR; PMID 34199813]
76. UBB+UBE2D3 complex activates G2E3 [SIGNOR; PMID 34199813]
77. UBB+UBE2D4 complex activates G2E3 [SIGNOR; PMID 34199813]
78. UBB+UBE2E1 complex activates G2E3 [SIGNOR; PMID 34199813]
79. UBB+UBE2E2 complex activates G2E3 [SIGNOR; PMID 34199813]
80. UBB+UBE2E3 complex activates G2E3 [SIGNOR; PMID 34199813]
81. UBB+UBE2G1 complex activates G2E3 [SIGNOR; PMID 34199813]
82. UBB+UBE2G2 complex activates G2E3 [SIGNOR; PMID 34199813]
83. UBB+UBE2H complex activates G2E3 [SIGNOR; PMID 34199813]
84. UBB+UBE2I complex activates G2E3 [SIGNOR; PMID 34199813]
85. UBB+UBE2J1 complex activates G2E3 [SIGNOR; PMID 34199813]
86. UBB+UBE2J2 complex activates G2E3 [SIGNOR; PMID 34199813]
87. UBB+UBE2K complex activates G2E3 [SIGNOR; PMID 34199813]
88. UBB+UBE2L3 complex activates G2E3 [SIGNOR; PMID 34199813]
89. UBB+UBE2L5 complex activates G2E3 [SIGNOR; PMID 34199813]
90. UBB+UBE2L6 complex activates G2E3 [SIGNOR; PMID 34199813]
91. UBB+UBE2M complex activates G2E3 [SIGNOR; PMID 34199813]
92. UBB+UBE2N complex activates G2E3 [SIGNOR; PMID 34199813]
93. UBB+UBE2NL complex activates G2E3 [SIGNOR; PMID 34199813]
94. UBB+UBE2Q1 complex activates G2E3 [SIGNOR; PMID 34199813]
95. UBB+UBE2Q2 complex activates G2E3 [SIGNOR; PMID 34199813]
96. UBB+UBE2R2 complex activates G2E3 [SIGNOR; PMID 34199813]
97. UBB+UBE2S complex activates G2E3 [SIGNOR; PMID 34199813]
98. UBB+UBE2T complex activates G2E3 [SIGNOR; PMID 34199813]
99. UBB+UBE2U complex activates G2E3 [SIGNOR; PMID 34199813]
100. UBB+UBE2V1 complex activates G2E3 [SIGNOR; PMID 34199813]
101. UBB+UBE2V2 complex activates G2E3 [SIGNOR; PMID 34199813]
102. UBB+UBE2W complex activates G2E3 [SIGNOR; PMID 34199813]
103. UBB+UBE2Z complex activates G2E3 [SIGNOR; PMID 34199813]
104. UBC+UBE2A complex activates G2E3 [SIGNOR; PMID 34199813]
105. UBC+UBE2B complex activates G2E3 [SIGNOR; PMID 34199813]
106. UBC+UBE2C complex activates G2E3 [SIGNOR; PMID 34199813]
107. UBC+UBE2D1 complex activates G2E3 [SIGNOR; PMID 34199813]
108. UBC+UBE2D2 complex activates G2E3 [SIGNOR; PMID 34199813]
109. UBC+UBE2D3 complex activates G2E3 [SIGNOR; PMID 34199813]
110. UBC+UBE2D4 complex activates G2E3 [SIGNOR; PMID 34199813]
111. UBC+UBE2E1 complex activates G2E3 [SIGNOR; PMID 34199813]
112. UBC+UBE2E2 complex activates G2E3 [SIGNOR; PMID 34199813]
113. UBC+UBE2E3 complex activates G2E3 [SIGNOR; PMID 34199813]
114. UBC+UBE2G1 complex activates G2E3 [SIGNOR; PMID 34199813]
115. UBC+UBE2G2 complex activates G2E3 [SIGNOR; PMID 34199813]
116. UBC+UBE2H complex activates G2E3 [SIGNOR; PMID 34199813]
117. UBC+UBE2I complex activates G2E3 [SIGNOR; PMID 34199813]
118. UBC+UBE2J1 complex activates G2E3 [SIGNOR; PMID 34199813]
119. UBC+UBE2J2 complex activates G2E3 [SIGNOR; PMID 34199813]
120. UBC+UBE2K complex activates G2E3 [SIGNOR; PMID 34199813]
121. UBC+UBE2L3 complex activates G2E3 [SIGNOR; PMID 34199813]
122. UBC+UBE2L5 complex activates G2E3 [SIGNOR; PMID 34199813]
123. UBC+UBE2L6 complex activates G2E3 [SIGNOR; PMID 34199813]
124. UBC+UBE2M complex activates G2E3 [SIGNOR; PMID 34199813]
125. UBC+UBE2N complex activates G2E3 [SIGNOR; PMID 34199813]
126. UBC+UBE2NL complex activates G2E3 [SIGNOR; PMID 34199813]
127. UBC+UBE2Q1 complex activates G2E3 [SIGNOR; PMID 34199813]
128. UBC+UBE2Q2 complex activates G2E3 [SIGNOR; PMID 34199813]
129. UBC+UBE2R2 complex activates G2E3 [SIGNOR; PMID 34199813]
130. UBC+UBE2S complex activates G2E3 [SIGNOR; PMID 34199813]
131. UBC+UBE2T complex activates G2E3 [SIGNOR; PMID 34199813]
132. UBC+UBE2U complex activates G2E3 [SIGNOR; PMID 34199813]
133. UBC+UBE2V1 complex activates G2E3 [SIGNOR; PMID 34199813]
134. UBC+UBE2V2 complex activates G2E3 [SIGNOR; PMID 34199813]
135. UBC+UBE2W complex activates G2E3 [SIGNOR; PMID 34199813]
136. UBC+UBE2Z complex activates G2E3 [SIGNOR; PMID 34199813]
137. hsa-miR-23a-3p targets the mRNA of G2E3 [miRTarBase; PMID 37372085]
138. Binding partners, no direction known: LST1 [HPRD, SPIKE; PMID 14667819]; WDR6 [HPRD, SPIKE; PMID 16189514]

Intercellular roles and location: intracellular